microRNA: hsa-miR-542-5p
Species: Homo sapiens
Database: miRTarBase
Content: experimentally tested microRNA to target interactions; genes are those of the organism named

Repressed targets with strong evidence (3):
- EGFR (epidermal growth factor receptor): Luciferase reporter assay, qRT-PCR, Western blot (site CCTCGTCGGCGTCCGCCCGAGTCCCCGC); Luciferase reporter assay, qRT-PCR, Western blot; PMID 22426479, 33173276
- ATG7 (autophagy related 7): Luciferase reporter assay, Western blotting (site GGAGGUGGCACCCUCAUCCCCGG); PMID 33394350
- HUWE1 (HECT, UBA and WWE domain containing E3 ubiquitin protein ligase 1): Luciferase reporter assay, Microarray, qRT-PCR, Western blot; PMID 26498360

Weak evidence from CLASH, PMID 23622248 (4):
WDR62, FAT2, ZNF703, U2AF2

Weak evidence from HITS-CLIP, PMID 19536157 (2):
- ADRA2B (adrenoceptor alpha 2B)
- PPP1CB (protein phosphatase 1 catalytic subunit beta)

Weak evidence from HITS-CLIP, PMID 23824327 (2):
TBR1, WASF3

Weak evidence from Microarray, qRT-PCR, PMID 21310526 (3):
- GRIN3A (glutamate ionotropic receptor NMDA type subunit 3A)
- SH3GLB2 (SH3 domain containing GRB2 like, endophilin B2)
- SRCIN1 (SRC kinase signaling inhibitor 1)

Weak evidence from PAR-CLIP, PMID 21572407 (1):
- MPRIP (myosin phosphatase Rho interacting protein)

Weak evidence from PAR-CLIP, PMID 22291592 (1):
PDE4C

Weak evidence from PAR-CLIP, PMID 23446348 (1):
- ZBTB47 (zinc finger and BTB domain containing 47)

Weak evidence from PAR-CLIP, PMID 23592263 (7):
EIF5AL1, EMID1, ETV7, FN3K, GLI4, SIPA1, UBQLNL

Weak evidence from PAR-CLIP, PMID 26701625 (10):
SEC16A, AGO2, HLA-C, C1orf115, DPM2, TNPO2, ZNF385A, ZNF787, AKT1S1, NAB2

Weak evidence from PAR-CLIP, PMID 27292025 (1):
CARM1
